Kinetic measurements of one enzymatic reaction
Escherichia coli: 5-amino-6-(5-phosphoribosylamino)uracil reductase (EC 1.1.1.193), ribD (P25539). Source: Kinetic and mechanistic analysis of the Escherichia coli ribD-encoded bifunctional deaminase-reductase involved in riboflavin biosynthesis (PMID 18500821).
  - reverse direction; cofactor Zn2+; rate law Michaelis-Menten; recombinant; pH 7.5, 25 °C; Km(NADPH) 2e-05 ± 4e-06 M, kcat 0.3083 ± 0.008333 s^-1, concentration(unknown compound) 3e-07 M, concentration(5-Amino-6-(5'-phosphoribosylamino)uracil) 0.0008 M
  - reverse direction; cofactor Zn2+; rate law Michaelis-Menten; recombinant; pH 7.5, 25 °C; concentration(unknown compound) 3e-07 M, kcat 0.3167 ± 0.01667 s^-1, concentration(NADPH) 0.0002 M, Km(5-Amino-6-(5'-phosphoribosylamino)uracil) 3.7e-05 ± 5e-06 M
  - reverse direction; inhibited by Isoniazid-NADP; cofactor Zn2+; rate law Competitive inhibition; recombinant; pH 7.5, 25 °C; concentration(Isoniazid-NADP) 0 to 1e-05 M, Km(NADPH) 7e-06 ± 2e-06 M, concentration(5-Amino-6-(5'-phosphoribosylamino)uracil) 2.5e-05 M, Ki(Isoniazid-NADP) 2.5e-06 ± 5e-07 M, concentration(NADPH) 8e-06 to 1.6e-05 M, concentration(unknown compound) 3e-07 M
  - reverse direction; inhibited by Isoniazid-NADP; cofactor Zn2+; rate law Competitive inhibition; recombinant; pH 7.5, 25 °C; Ki(Isoniazid-NADP) 5e-06 ± 2e-06 M, concentration(NADPH) 8e-06 to 1.6e-05 M, concentration(unknown compound) 3e-07 M, concentration(Isoniazid-NADP) 0 to 1e-05 M, Km(NADPH) 5e-06 ± 4e-06 M, concentration(5-Amino-6-(5'-phosphoribosylamino)uracil) 5e-05 M
  - reverse direction; inhibited by Isoniazid-NADP; cofactor Zn2+; rate law Uncompetitive inhibition; recombinant; pH 7.5, 25 °C; Km(5-Amino-6-(5'-phosphoribosylamino)uracil) 0.0001 ± 8e-06 M, concentration(unknown compound) 3e-07 M, Ki(Isoniazid-NADP) 1.2e-05 ± 1e-06 M, concentration(Isoniazid-NADP) 0 to 3e-05 M, concentration(NADPH) 2e-05 M, concentration(5-Amino-6-(5'-phosphoribosylamino)uracil) 3.3e-05 to 0.0001 M

Reaction: NADP+ + 5-Amino-6-(5'-phosphoribitylamino)uracil <-> H+ + NADPH + 5-Amino-6-(5'-phosphoribosylamino)uracil (SABIO-RK)